Cucumis sativus L. Seeds Ameliorate Muscular Spasm-Induced Gastrointestinal and Respiratory Disorders by Simultaneously Inhibiting Calcium Mediated Signaling Pathway
Cucumis sativus L. Seeds Ameliorate Muscular Spasm-Induced Gastrointestinal and Respiratory Disorders by Simultaneously Inhibiting Calcium Mediated Signaling Pathway. Muqeet Wahid, et al. Pharmaceuticals (Basel). 2021 Nov;14(11):1197. PMC8624829, F12

Schematic diagram of proposed mechanism of C. sativus seeds extracts on l type voltage gated calcium ion channel, M3 muscarinic receptor and phosphoinositide phospholipase C (PLC). (IP3: inositol 1, 4, 5-trisphosphate, DAG: Diacylglycerol MLCK: Myosin Light Chain Kinase).

Candidate Homo sapiens genes, from OCR of the figure and alias matching: HSPG2, PLCE1, PLCZ1, PLCB1, PLCB2, PLCB3, PLCB4, PLCD1, PLCD3, PLCD4, PLCG1, PLCG2, MYLK, MYLK2, MYLK3, FZD4, NMUR1, LPAR3, LGR6, MRGPRX3, MRGPRX4, GPR151, OXER1, GPRC6A, MRGPRX1, VN1R17P, GPR166P, GRM1, GRM2, GRM3, GRM4, GRM5, GRM6, GRM7, GRM8, CASR, GABBR1, GABBR2, GPR156, GPR158, GPR179, GPRC5A, GPRC5B, GPRC5C, GPRC5D, CAT, CRAT, GLYAT, MYH14, MYO6, MYO10, MYO16, MYO19, MYH1, MYH10, MYH11, MYH13, MYH15, MYH16, MYH2, MYH3, MYH4, MYH6, MYH7, MYH7B, MYH8, MYH9, MYO1A, MYO1B, MYO1C, MYO1D, MYO1E, MYO1F, MYO1G, MYO1H, MYO3A, MYO3B, MYO5A, MYO5B, MYO5C, MYO7A, MYO7B, MYO9A, MYO9B, MYO15A, MYO15B, MYO18A, MYO18B, MYL1, MYL3, MYL4, MYL6, MYL6B, MYL10, MYL12A, MYL12B, MYL2, MYL5, MYL7, MYL9, MYL11, ACTA1, ACTA2, ACTB, ACTC1, ACTG1, ACTG2
